# Ganglioside Lex-GM1(d18:0)

SwissLipids class SLM:000758513.
Synonyms: alpha-L-fucosyl-(1->3)-[beta-D-galactosyl-(1->4)]-N-acetyl-beta-D-glucosaminyl-(1->3)-beta-D-galactosyl-(1->3)-N-acetyl-beta-D-galactosaminyl-(1->4)-[N-acetyl-alpha-neuraminosyl-(2->3)]-beta-D-galactosyl-(1->4)-beta-D-glucosyl-(1<->1')-ceramide(d18:0)(1-)
Parent class: alpha-L-fucosyl-(1->3)-[beta-D-galactosyl-(1->4)]-N-acetyl-beta-D-glucosaminyl-(1->3)-beta-D-galactosyl-(1->3)-N-acetyl-beta-D-galactosaminyl-(1->4)-[N-acetyl-alpha-neuraminosyl-(2->3)]-beta-D-galactosyl-(1->4)-beta-D-glucosyl-(11')-ceramide(1-)
Formula: C76H130N4O45R
SMILES: O([C@@H]1[C@H](O[C@@H](OC[C@@H]([C@@H](CCCCCCCCCCCCCCC)O)NC(*)=O)[C@@H]([C@H]1O)O)CO)[C@H]2[C@@H]([C@H]([C@H]([C@H](O2)CO)O[C@H]3[C@@H]([C@H]([C@H]([C@H](O3)CO)O)O[C@H]4[C@@H]([C@H]([C@H]([C@H](O4)CO)O)O[C@H]5[C@@H]([C@H]([C@@H]([C@H](O5)CO)O[C@H]6[C@@H]([C@H]([C@H]([C@H](O6)CO)O)O)O)O[C@@H]7O[C@H]([C@H]([C@H]([C@@H]7O)O)O)C)NC(C)=O)O)NC(C)=O)O[C@@]8(C[C@@H]([C@H]([C@@](O8)([C@@H]([C@@H](CO)O)O)[H])NC(C)=O)O)C(=O)[O-])O
ChEBI: CHEBI:142179
Lipid structures in the class: 85